A biochemical reaction

## Equation
D-glycero-alpha-D-manno-Heptose 1,7-bisphosphate + H2O <=> D-glycero-alpha-D-manno-Heptose 1-phosphate + Orthophosphate

## Compounds
H2O (C00001, H2O)
Orthophosphate (C00009, H3PO4)
D-glycero-alpha-D-manno-Heptose 1,7-bisphosphate (C19879, C7H16O13P2)
D-glycero-alpha-D-manno-Heptose 1-phosphate (C19880, C7H15O10P)

## Substrate-product pairs
D-glycero-alpha-D-manno-Heptose 1,7-bisphosphate / D-glycero-alpha-D-manno-Heptose 1-phosphate (RC00017)

## Pathways
Biosynthesis of various nucleotide sugars (map00541)
Metabolic pathways (map01100)
Biosynthesis of nucleotide sugars (map01250)

## Modules
GDP-DDmanHep biosynthesis, sedoheptulose-7P => GDP-DDmanHep (M01028)

The reaction described above: D-glycero-alpha-D-manno-heptose 1,7-bisphosphate 7-phosphohydrolase
KEGG reaction R09771

## Enzymes
D-glycero-alpha-D-manno-heptose 1,7-bisphosphate 7-phosphatase (EC 3.1.3.83)

## Orthologs
D-glycero-D-manno-heptose 1,7-bisphosphate phosphatase (gmhB, K03273): E. coli gmhB

## Cross-references
RHEA: 28525
